# uncharacterized protein
KEGG ortholog K09954

## Functional classification
  KEGG Orthology (KO) > Not Included in Pathway or Brite > Poorly characterized > Function unknown

## Genes in model organisms
  Escherichia coli K-12 MG1655: ypeB
  Pseudomonas aeruginosa PAO1: PA3612

## Cross-references
  COG: COG3530
